L-kynurenine degradation in Aspergillus clavatus (strain ATCC 1007 / CBS 513.65 / DSM 816 / NCTC 3887 / NRRL 1 / QM 1276 / 107)

Class: Amino-acid degradation

Sub-pathway: L-alanine and anthranilate from L-kynurenine
Step 1 of 1: Kynureninase 1, gene bna5-1, UniProt A1C688, EC 3.7.1.3
  L-kynurenine + H2O = anthranilate + L-alanine + H(+) [RHEA:16813]
  3-hydroxy-L-kynurenine + H2O = 3-hydroxyanthranilate + L-alanine + H(+) [RHEA:25143]
  Cofactors: pyridoxal 5'-phosphate
  Location: Cytoplasm
  Function: Catalyzes the cleavage of L-kynurenine (L-Kyn) and L-3-hydroxykynurenine (L-3OHKyn) into anthranilic acid (AA) and 3-hydroxyanthranilic acid (3-OHAA), respectively.
  Evidence for the pathway: by sequence model
Step 1 of 1: Kynureninase 2, gene bna5-2, UniProt A1CHT0, EC 3.7.1.3
  L-kynurenine + H2O = anthranilate + L-alanine + H(+) [RHEA:16813]
  3-hydroxy-L-kynurenine + H2O = 3-hydroxyanthranilate + L-alanine + H(+) [RHEA:25143]
  Cofactors: pyridoxal 5'-phosphate
  Location: Cytoplasm
  Evidence for the pathway: by sequence model
